CEBPA (CCAAT/enhancer binding protein (C/EBP), alpha)
Signalling relations curated in SPIKE. Organism: Homo sapiens.

Member of: FOXO1-CEBPA  (complex)
Upstream: mir-124a inhibits (-) CEBPA [Hackanson 2008, PMID 18451139]
Upstream: NR2F2 inhibits (-) CEBPA by transcription regulation [Okamura 2010, PMID 20592862]
Upstream: ZBTB16 inhibits (-) CEBPA by transcription regulation [Doulatov 2009, PMID 19723763]
Upstream: GSK3B activates (+) CEBPA by phosphorylation [Zeng 2010, PMID 21038412]
Downstream: CEBPA activates (+) SLC11A1 by transcription regulation [Richer 2008, PMID 18786141]
Downstream: CEBPA activates (+) MIR223 by transcription regulation [Fukao 2007, PMID 17482553] [Fazi 2005, PMID 16325577]
Downstream: CEBPA activates (+) LTF by transcription regulation [Khanna-Gupta 2000, PMID 10845904]
Downstream: CEBPA activates (+) ELANE by transcription regulation [Rosmarin 2005, PMID 15676205]
Downstream: CEBPA activates (+) LYZ by transcription regulation [Rosmarin 2005, PMID 15676205]
Downstream: CEBPA activates (+) CSF2RA by transcription regulation [Rosmarin 2005, PMID 15676205]
Downstream: CEBPA activates (+) MPO by transcription regulation [Rosmarin 2005, PMID 15676205]
Downstream: CEBPA activates (+) CD14 by transcription regulation [Rosmarin 2005, PMID 15676205]
Downstream: CEBPA activates (+) SPI1 by transcription regulation [Wang 1999, PMID 10397723]
Downstream: CEBPA activates (+) CSF1R by transcription regulation [Rosmarin 2005, PMID 15676205]
Downstream: CEBPA activates (+) CSF3R by transcription regulation [Rosmarin 2005, PMID 15676205]
Downstream: CEBPA activates (+) MIR122 by transcription regulation [Zeng 2010, PMID 21038412]
Interacts with: CDX1 (Y2H) [PMID 19059241]; ATF2 [PMID 14734562]; RUNX1 (IP) [PMID 17431401]; SNORD12C [PMID 12692227]; SPI1 [PMID 12091339]; NOLC1 [PMID 8972203]; RARB [PMID 9817600]